Zeilinger2006_PRR7-PRR9light-Y (BioModels BIOMD0000000096)

Organism: Arabidopsis
Publication: PMID 17102803
Annotated as: KEGG ath04710, GO:0007623

The model reproduces the time profile of cYm and cTm under light-dark cycles as depicted in Fig 4 and Fig 5 respectively. 12 hour light-dark cycles are accomplished using a simple algorithm in the event section. The model was successfully tested using MathSBML.





Publication: A novel computational model of the circadian clock in Arabidopsis that incorporates PRR7 and PRR9. | Melanie N Zeilinger, Eva M Farré, Stephanie R Taylor, Steve A Kay, Francis J Doyle | Molecular systems biology , 0/ 2006 , Volume 2 , pages: 58 , PubMed ID: 17102803

Compartments: cytoplasm (size 1) GO:0005737; nucleus (size 1) GO:0005634

Species
- cLc: in cytoplasm; initial 0.0731; UniProt O81713 LHY
- cLm: in nucleus; initial 0.1114; CHEBI:33699; KEGG C00046
- cLn: in nucleus; initial 0.2366; UniProt O81713 LHY
- cP7c: in cytoplasm; initial 0.0266; UniProt Q93WK5 APRR7
- cP7m: in nucleus; initial 0.0204; CHEBI:33699; KEGG C00046
- cP7n: in nucleus; initial 1.5103; UniProt Q93WK5 APRR7
- cP9c: in cytoplasm; initial 0.734; UniProt Q8L500 APRR9
- cP9m: in nucleus; initial 0.002; CHEBI:33699; KEGG C00046
- cP9n: in nucleus; initial 1.1162; UniProt Q8L500 APRR9
- cPn: in nucleus; initial 0
- cTc: in cytoplasm; initial 5.2235; UniProt Q9LKL2 APRR1; InterPro IPR010402
- cTm: in nucleus; initial 3.6732; CHEBI:33699; KEGG C00046
- cTn: in nucleus; initial 4.5333; UniProt Q9LKL2 APRR1
- cXc: in cytoplasm; initial 2.4188
- cXm: in nucleus; initial 0.652; CHEBI:33699; KEGG C00046
- cXn: in nucleus; initial 14.7289; GO:0005667
- cYc: in cytoplasm; initial 49.2611
- cYm: in nucleus; initial 0.2992; CHEBI:33699; KEGG C00046
- cYn: in nucleus; initial 17.4355; GO:0005667

Reactions
1. Light dependent cLm synthesis: (nothing) => cLm
   modifier: cPn (raises the rate)
   rate = nucleus * ld * q1 * cPn
   GO:0006351, GO:0009642
2. Light independent cLm synthesis: (nothing) => cLm
   modifiers: cXn (raises the rate), cP7n (lowers the rate), cP9n (lowers the rate)
   rate = nucleus * n1 * cXn^a / (g1^a + cXn^a) * g7^h / (g7^h + cP7n^h) * g8^i / (g8^i + cP9n^i)
   GO:0006351
3. cLm degradation: cLm => (nothing)
   rate = nucleus * m1 * cLm / (k1 + cLm)
   GO:0006402
4. cLc synthesis: (nothing) => cLc
   modifier: cLm (raises the rate)
   rate = cytoplasm * p1 * cLm
   GO:0006412
5. cLc transport into nucleus: cLc => cLn
   rate = cytoplasm * r1 * cLc
   GO:0000060
6. cLn transport into cytoplasm: cLn => cLc
   rate = nucleus * r2 * cLn
   GO:0065002
7. cLc degradation: cLc => (nothing)
   rate = cytoplasm * m2 * cLc / (k2 + cLc)
   GO:0044257
8. cLn degradation: cLn => (nothing)
   rate = nucleus * m3 * cLn / (k3 + cLn)
   GO:0044257
9. cTm transcription: (nothing) => cTm
   modifiers: cYn (raises the rate), cLn (lowers the rate)
   rate = nucleus * n2 * cYn^b / (g2^b + cYn^b) * g3^c / (g3^c + cLn^c)
   GO:0006351
10. cTm degradation: cTm => (nothing)
   rate = nucleus * m4 * cTm / (k4 + cTm)
   GO:0006402
11. cTc synthesis: (nothing) => cTc
   modifier: cTm (raises the rate)
   rate = cytoplasm * p2 * cTm
   GO:0006412
12. cTc transport into nucleus: cTc => cTn
   rate = cytoplasm * r3 * cTc
   GO:0000060
13. cTn transport into cytoplasm: cTn => cTc
   rate = nucleus * r4 * cTn
   GO:0065002
14. cTc degradation: cTc => (nothing)
   rate = cytoplasm * ((lmax - ld) * m5 + m6) * cTc / (k5 + cTc)
   GO:0044257
15. cTn degradation: cTn => (nothing)
   rate = nucleus * ((lmax - ld) * m7 + m8) * cTn / (k6 + cTn)
   GO:0044257
16. cXm transcription: (nothing) => cXm
   modifier: cTn (raises the rate)
   rate = nucleus * n3 * cTn^d / (g4^d + cTn^d)
   GO:0006351
17. cXm degradation: cXm => (nothing)
   rate = nucleus * m9 * cXm / (k7 + cXm)
   GO:0006402
18. cXc transcription: (nothing) => cXc
   modifier: cXm (raises the rate)
   rate = cytoplasm * p3 * cXm
   GO:0006412
19. cXc transport into nucleus: cXc => cXn
   rate = cytoplasm * r5 * cXc
   GO:0000060
20. cXn transport into cytoplasm: cXn => cXc
   rate = nucleus * r6 * cXn
   GO:0065002
21. cXc degradation: cXc => (nothing)
   rate = cytoplasm * m10 * cXc / (k8 + cXc)
   GO:0044257
22. cXn degradation: cXn => (nothing)
   rate = nucleus * m11 * cXn / (k9 + cXn)
   GO:0044257
23. cYm transcription: (nothing) => cYm
   modifiers: cTn (lowers the rate), cLn (lowers the rate), cPn (raises the rate)
   rate = nucleus * (ld * q2 * cPn + (ld * n4 + n5) * g5^e / (g5^e + cTn^e)) * g6^f / (g6^f + cLn^f)
   GO:0006351, GO:0009642
24. cYm degradation: cYm => (nothing)
   rate = nucleus * m12 * cYm / (k10 + cYm)
   GO:0006402
25. cYc transcription: (nothing) => cYc
   modifier: cYm (raises the rate)
   rate = cytoplasm * p4 * cYm
   GO:0006412
26. cYc transport to nucleus: cYc => cYn
   rate = cytoplasm * r7 * cYc
   GO:0000060
27. cYn transport to cytoplasm: cYn => cYc
   rate = nucleus * r8 * cYn
   GO:0065002
28. cYc degradation: cYc => (nothing)
   rate = cytoplasm * m13 * cYc / (k11 + cYc)
   GO:0044257
29. cYn degradation: cYn => (nothing)
   rate = nucleus * m14 * cYn / (k12 + cYn)
   GO:0044257
30. cPn synthesis: (nothing) => cPn
   rate = nucleus * (lmax - ld) * p5
   GO:0009642, GO:0006412
31. cPn degradation: cPn => (nothing)
   rate = nucleus * m15 * cPn / (k13 + cPn)
   GO:0044257
32. Light dependent cPn degradation: cPn => (nothing)
   rate = nucleus * q3 * ld * cPn
   GO:0045732, GO:0009642
33. cP7m transcription: (nothing) => cP7m
   modifier: cLn (raises the rate)
   rate = nucleus * n6 * cLn^j / (g9^j + cLn^j)
   GO:0006351
34. cP7m degradation: cP7m => (nothing)
   rate = nucleus * m16 * cP7m / (k14 + cP7m)
   GO:0006402
35. cP7c synthesis: (nothing) => cP7c
   modifier: cP7m (raises the rate)
   rate = cytoplasm * p6 * cP7m
   GO:0006412
36. cP7c transport to nucleus: cP7c => cP7n
   rate = cytoplasm * r9 * cP7c
   GO:0000060
37. cP7n transport to cytoplasm: cP7n => cP7c
   rate = nucleus * r10 * cP7n
   GO:0065002
38. cP7c degradation: cP7c => (nothing)
   rate = cytoplasm * m17 * cP7c / (k15 + cP7c)
   GO:0044257
39. cP7n degradation: cP7n => (nothing)
   rate = nucleus * m18 * cP7n / (k16 + cP7n)
   GO:0044257
40. cP9m transcription: (nothing) => cP9m
   modifiers: cPn (raises the rate), cLn (raises the rate)
   rate = (ld * q4 * cPn + n7 * ld + n8) * cLn^k / (g10^k + cLn^k)
   GO:0006351, GO:0009642
41. cP79m degradation: cP9m => (nothing)
   rate = nucleus * m19 * cP9m / (k17 + cP9m)
   GO:0006402
42. cP9c synthesis: (nothing) => cP9c
   modifier: cP9m (raises the rate)
   rate = cytoplasm * p7 * cP9m
   GO:0006412
43. cP9c transport to nucleus: cP9c => cP9n
   rate = cytoplasm * r11 * cP9c
   GO:0000060
44. cP9n transport to cytoplasm: cP9n => cP9c
   rate = nucleus * r12 * cP9n
   GO:0065002
45. cP9c degradation: cP9c => (nothing)
   rate = cytoplasm * m20 * cP9c / (k18 + cP9c)
   GO:0044257
46. cP9n degradation: cP9n => (nothing)
   rate = nucleus * m21 * cP9n / (k19 + cP9n)
   GO:0044257

Parameters
q1 = 7.9798 Hour inv; n1 = 2.3023 nM per hour; g1 = 16.3389 nM; m1 = 8.0568 nM per hour; k1 = 22.3951 nM; p1 = 1.2294 Hour inv; r1 = 31.5166 Hour inv; r2 = 9.1138 Hour inv; m2 = 10.4609 nM per hour; k2 = 32.7881 nM; m3 = 12.7853 nM per hour; k3 = 29.0823 nM
n2 = 7.5433 nM per hour; g2 = 16.7487 nM; g3 = 11.5922 nM; m4 = 8.5185 nM per hour; k4 = 4.0551 nM; p2 = 1.0494 Hour inv; p3 = 8.583 Hour inv; r5 = 27.818 Hour inv; r6 = 4.2863 Hour inv; m10 = 9.2511 nM per hour; k8 = 13.4324 nM; m11 = 7.9066 nM per hour
k9 = 14.605 nM; q2 = 2.5505 Hour inv; n4 = 1.5293 nM per hour; n5 = 2.6296 nM per hour; g5 = 0.5061 nM; g6 = 7.8469 nM; m12 = 8.4753 nM per hour; k10 = 16.1162 nM; r3 = 29.4222 Hour inv; r4 = 33.6178 Hour inv; m5 = 9.3024 nM per hour; m6 = 10.899 nM per hour
k5 = 16.9133 nM; m7 = 0.7527 nM per hour; m8 = 13.7459 nM per hour; k6 = 43.7049 nM; n3 = 0.6703 nM per hour; g4 = 11.3625 nM; m9 = 2.6345 nM per hour; k7 = 8.6873 nM; p4 = 14.6828 Hour inv; r7 = 9.1917 Hour inv; r8 = 25.8963 Hour inv; m13 = 6.8544 nM per hour
k11 = 48.5862 nM; m14 = 3.2581 nM per hour; k12 = 23.2876 nM; p5 = 0.5 nM per hour; k13 = 1.2 nM; q3 = 1 Hour inv; m15 = 1.2 nM per hour; g7 = 0.4444 nM; g8 = 11.0459 nM; n6 = 11.3117 nM per hour; g9 = 14.5219 nM; m16 = 9.531 nM per hour
k14 = 50.9418 nM; p6 = 6.7738 Hour inv; r9 = 31.0318 Hour inv; r10 = 0.4557 Hour inv; m17 = 5.4062 nM per hour; k15 = 49.4094 nM; m18 = 8.671 nM per hour; k16 = 42.4837 nM; n7 = 0.0833 nM per hour; g10 = 5.6855 nM; m19 = 6.1155 nM per hour; k17 = 18.6089 nM
p7 = 10.4532 Hour inv; r11 = 34.6266 Hour inv; r12 = 22.838 Hour inv; m20 = 3.4152 nM per hour; k18 = 16.2407 nM; m21 = 0.028 nM per hour; k19 = 26.5795 nM; q4 = 7.4548 Hour inv; n8 = 2.0738 nM; ld = 1; lmax = 1; a = 2.2802
b = 3.1075; c = 1.6808; d = 1.0164; e = 1.4943; f = 1.9491; h = 2.2116; i = 1.1065; j = 2.5579; k = 3.3953; Day_in_hours = 24 hour

Events
- event_0000001: when Day_in_hours - time <= 0, set Day_in_hours = Day_in_hours + 24, ld = 1
- event_0000002: when Day_in_hours - time <= 12 and Day_in_hours - time > 0, set ld = 0